A compound

## Properties
* Formula: C20H33O20PR2

## Reactions
* Phosphatidylglycerol + alpha-Kojibiosyldiacylglycerol <=> 1,2-Diacyl-sn-glycerol + this compound (R10849, EC 2.7.8.20)
* this compound <=> Lipoteichoic acid (R10864)

## Pathways
* Glycerolipid metabolism (map00561)
* Metabolic pathways (map01100)

## Classification
* Lipids > GL  Glycerolipids > GL05 Glycosyldiradylglycerols > GL0501 Glycosyldiacylglycerols

The compound described above: Glycerophosphoglycoglycerolipid
KEGG compound C20897
Also called: (sn-Gro-1-P)->6Glc-alpha1->2Glc-alpha1->3acyl2Gro; (sn-Gro-1-P)->6Glcalpha1->2Glcalpha1->3acyl2Gro; 1,2-Diacyl-3-[6''-(sn-glycero-1-phospho-)-alpha-D-kojibiosyl]-sn-glycerol

## Comment
* Generic compound in reaction hierarchy

## Cross-references
* PubChem: 254741360
* LIPIDMAPS: LMGL0501AI00
